Organism: Bos taurus
Source: CORUM
Cell line: brain
Purification: coimmunoprecipitation
Reference: PMID 7654227

Subunits (7):
- RAB3A (RAB3A, member RAS oncogene family): Ras-related protein Rab-3A
- VAMP2 (vesicle associated membrane protein 2): Vesicle-associated membrane protein 2
- SYT1 (synaptotagmin 1): Synaptotagmin-1
- STX1A (syntaxin 1A): Syntaxin-1A
- STX1B (syntaxin 1B): Syntaxin-1B
- CPLX2 (complexin 2): Complexin-2
- SNAP25 (synaptosome associated protein 25): Synaptosomal-associated protein 25

Complex: SNARE complex (STX1a, STX1b, SNAP25, RAB3a, SYT1, VAMP2, CPLX2)
SNARE (N-ethylmaleimide-sensitive factor attachment protein receptor) complexes are responsible for membrane fusion in the secretory pathway.Synaphin (19a component) constantly copurifies with the docking/fusion complex irrespective of detergent.It seems to regulate the efficiency of the docking/fusion complex.
Functions: vesicle fusion; synaptic vesicle transport; synaptic vesicle exocytosis
